# Slc12a2 (solute carrier family 12, member 2)

Organism: Mus musculus
Source: PhosphoSitePlus regulatory sites

Modified sites with a known effect (3):
- T196 phosphorylation: HQQYYYDtHTNTYYL | domain AA_permease_N | function: enzymatic activity, induced | note: Ischemic cell death | PMID 26069258
- T200 phosphorylation: YYDTHTNtYYLRTFG | domain AA_permease_N | function: activity, induced; enzymatic activity, induced | note: Enzymatic activation by SLK3 requires two threonines separated by 4 amino acids. ; Ischemic cell death | PMID 20463172; 26069258
- T205 phosphorylation: TNTYYLRtFGHNTMD | domain AA_permease_N | function: activity, induced; enzymatic activity, induced | note: Enzymatic activation by SLK3 requires two threonines separated by 4 amino acids. ; Ischemic cell death | PMID 17595523; 20463172; 26069258

Protein type: Membrane protein, integral; Membrane protein, multi-pass; Transporter; Transporter, SLC family
UniProt: P55012
